A human signalling or metabolic network element (an asterisk marks a variant)

Definition:
Ipa4.5 -| TBK1

Steps:
Step 1: Ipa4.5 (ipaH4.5) inhibits TBK1.

Perturbants:
  K23830 (Ipa4.5)  ipaH4.5; E3 ubiquitin-protein ligase IpaH4.5

Genes:
  TBK1; TANK binding kinase 1 (GeneID 29110)

This network is Shigella Ipa4.5 to cGAS-STING signaling pathway.
KEGG network element N00947, Homo sapiens
Type: Pathogen

Network maps:
  CGAS-STING signaling (viruses and bacteria) (nt06134)

Pathways:
  Shigellosis (hsa05131)

Diseases:
  Shigellosis (H00299)

References:
  Zheng Z et al. Bacterial E3 Ubiquitin Ligase IpaH4.5 of Shigella flexneri Targets TBK1 To Dampen the Host Antibacterial Response. J Immunol 196:1199-208 (2016) PMID:26700764
